Ortholog: F-actin monooxygenase
KEGG ortholog K19947
Symbol: MICAL
EC: 1.14.13.225

[Functional classification]
  KEGG Orthology (KO) > Brite Hierarchies > Protein families: genetic information processing > Membrane trafficking
  Enzymes > 1. Oxidoreductases > 1.14  Acting on paired donors, with incorporation or reduction of molecular oxygen > 1.14.13  With NADH or NADPH as one donor, and incorporation of one atom of oxygen into the other donor > 1.14.13.225  F-actin monooxygenase
  Membrane trafficking > Exocytosis > Small GTPases and associated proteins > Rab associated proteins
  Membrane trafficking > Protein recycling > Rab GTPases and associated proteins > Other Rab GTPase associated proteins

[Genes in model organisms]
  Homo sapiens (human): MICAL3, MICAL1, MICAL2
  Mus musculus (house mouse): Mical1, Mical3, Mical2
  Drosophila melanogaster (fruit fly): Mical
  Rattus norvegicus (rat): Mical1, Mical3, Mical2
  Danio rerio (zebrafish): mical3a, mical3b, mical1, mical2b, mical2a

[References]
  Giridharan SS et al. Differential regulation of actin microfilaments by human MICAL proteins. J Cell Sci 125:614-24 (2012) doi:10.1242/jcs.089367
  Grigoriev I et al. Rab6, Rab8, and MICAL3 cooperate in controlling docking and fusion of exocytotic carriers. Curr Biol 21:967-74 (2011) doi:10.1016/j.cub.2011.04.030
  Hung RJ et al. Mical links semaphorins to F-actin disassembly. Nature 463:823-7 (2010) doi:10.1038/nature08724
